A biosynthetic gene cluster
Organism: Actinomadura fulva subsp. indica (NCBI taxon 1752060)
Biosynthetic class: PKS
Locus: LC095592.1
Annotation: completeness unknown, quality questionable.

Genes, in cluster order
- BAV55985.1: hypothetical protein
- BAV55986.1: hypothetical protein
- BAV55987.1: FAD-linked oxidase. predicted role: biosynthetic, additional
- BAV55988.1: hypothetical protein
- flvA (BAV55989.1): 4'-phosphopantetheinyl transferase. predicted role: biosynthetic, additional; domain order ACPS
- flvB (BAV55990.1): metallophosphoesterase
- flvC (BAV55991.1): thioesterase. predicted role: biosynthetic, additional; domain order Thioesterase
- flvS1 (BAV55992.1): dTDP-1-glucose synthase. predicted role: biosynthetic, additional; domains NTP_transf_3
- flvR1 (BAV55993.1): PbsX family transcriptional regulator
- flvS2 (BAV55994.1): dTDP-glucose 4,6-dehydratase. predicted role: biosynthetic, additional; domain order NAD_binding_4
- flvE1 (BAV55995.1): propionyl-CoA carboxylase subunit beta. predicted role: biosynthetic, additional
- flvE2 (BAV55996.1): 3-oxoacyl-ACP synthase. predicted role: biosynthetic, additional; domains fabH
- flvE3 (BAV55997.1): 3-hydroxybutyryl-CoA dehydrogenase. predicted role: biosynthetic, additional
- flvS3 (BAV55998.1): dTDP-4-dehydrorhamnose 3,5-epimerase. predicted role: biosynthetic, additional; domains dTDP_sugar_isom
- flvS4 (BAV55999.1): NDP-sugar aminotransferase. predicted role: biosynthetic, additional; domains DegT_DnrJ_EryC1
- flvK (BBD71108.1): aminoacyl-ACP:ACP aminoacyltransferase. predicted role: biosynthetic, additional; domain order PKS_AT
- flvL (BAV56000.1): acyl carrier protein. predicted role: biosynthetic, additional; domain order PP-binding
- flvM (BAV56002.1): ATP-dependent ligase. predicted role: biosynthetic, additional; amp-binding domain accepting alanine (Structure-based inference [PMID 26818633]); domain order AMP-binding
- flvD (BAV56003.1): esterase. predicted role: biosynthetic, additional
- flvE4 (BAV56004.1): short-chain dehydrogenase. predicted role: biosynthetic, additional; domain order PKS_KR
- flvE5 (BAV56005.1): crotonyl-CoA reductase. predicted role: biosynthetic, additional; domain order PKS_ER
- flvP1 (BAV56006.1): PKS (ACP-KS-AT-DH-ER-KR-ACP-KS-AT-KR-ACP). predicted role: biosynthetic; domain order ACP - PKS_KS(Modular-KS) - PKS_AT - PKS_DH - PKS_ER - PKS_KR - ACP - PKS_KS(Modular-KS) - PKS_AT - PKS_KR - PKS_PP - PKS_Docking_Cterm
- flvO (BAV56007.1): PLP-dependent decarboxylase. predicted role: biosynthetic, additional; domains Orn_DAP_Arg_deC, Orn_Arg_deC_N
- flvJ (BAV56008.1): amidohydrolase. predicted role: biosynthetic, additional; domains PF00561, Abhydrolase_6
- flvR2 (BAV56009.1): transcriptional regulator
- flvS5 (BAV56010.1): glycosyltransferase. predicted role: biosynthetic, additional; domains MGT
- flvP2 (BAV56011.1): PKS (KS-AT-DH-ER-KR-ACP-KS-AT-DH-ER-KR-ACP). predicted role: biosynthetic; domain order PKS_Docking_Nterm - PKS_KS(Modular-KS) - PKS_AT - PKS_DH - PKS_ER - PKS_KR - ACP - PKS_KS(Modular-KS) - PKS_AT - PKS_DH - PKS_ER - PKS_KR - PKS_PP - PKS_Docking_Cterm
- flvP3 (BAV56012.1): PKS (KS-AT-DH-ER-KR-ACP-TE). predicted role: biosynthetic; domain order PKS_Docking_Nterm - PKS_KS(Modular-KS) - PKS_AT - PKS_DH - PKS_ER - PKS_KR - PKS_PP - Thioesterase
- flvR3 (BAV56013.1): TetR family transcriptional regulator. predicted role: regulatory
- flvT1 (BAV56014.1): MFS transporter. predicted role: transport
- flvE (BAV56015.1): methyltransferase. predicted role: biosynthetic, additional
- flvR4 (BAV56016.1): LuxR-family transcriptional regulator. predicted role: regulatory
- flvN (BAV56017.1): ATP-dependent b-aminoacyl-ACP synthetase. predicted role: biosynthetic, additional; amp-binding domain accepting aspartic acid (Feeding study [PMID 26818633]; X-ray crystallography [PMID 26818633]); domain order AMP-binding
- flvR5 (BAV56018.1): LexA-family transcriptional regulator
- BAV56019.1: hypothetical protein
- BAV56020.1: hypothetical protein

References: PMID 26818633

This cluster makes fluvirucin B2 (MIBiG BGC0001597).

Compounds
- fluvirucin B2: C25H48N2O5, 456.3563 Da; SMILES CCC1CCCC(CC)C(=O)NCCCC(CC)C(CC1)O[C@@H]1O[C@@H](C)[C@H](O)[C@@H](N)[C@H]1O; database ids npatlas:NPA017782